# Coprine
KEGG compound C08271
Also called: N(5)-(1-Hydroxycyclopropyl)-L-glutamine

[Properties]
  Formula: C8H14N2O4
  Exact mass: 202.0954
  Mol weight: 202.21

[Classification]
  Natural toxins > Fungal toxins > Mushroom toxins > Others

[Cross-references]
  CAS: 58919-61-2
  PubChem: 10470
  KNApSAcK: C00001349
  NIKKAJI: J14.665J
